A biochemical reaction

[Equation]
3-Amino-5-[(4-hydroxyphenyl)methyl]-4,4-dimethylpyrrolidin-2-one + Oxygen + H2O <=> 5-[(4-Hydroxyphenyl)methyl]-4,4-dimethylpyrrolidine-2,3-dione + Ammonia + Hydrogen peroxide

[Compounds]
H2O (C00001, H2O)
Oxygen (C00007, O2)
Ammonia (C00014, NH3)
Hydrogen peroxide (C00027, H2O2)
3-Amino-5-[(4-hydroxyphenyl)methyl]-4,4-dimethylpyrrolidin-2-one (C22330, C13H18N2O2)
5-[(4-Hydroxyphenyl)methyl]-4,4-dimethylpyrrolidine-2,3-dione (C22331, C13H15NO3)

The reaction described above: 3-amino-5-[(4-hydroxyphenyl)methyl]-4,4-dimethylpyrrolidin-2-one:oxygen oxidoreductase
KEGG reaction R12684

[Enzymes]
pre-mycofactocin synthase (EC 1.4.3.26)

[Comment]
two-step reaction (see R12685+R12686)
